Organism: Bacillus subtilis 168
Source: DBTBS 4.1
Positions: relative to the transcription start

Activated targets (1):
Operon licBCAH
  - licB, phosphotransferase system (PTS) lichenan-specific enzyme IIB component: SigA promoter, Tobisch S, et al. (1999): RG; Tobisch S, et al. (1997): RG DB

Regulon: LicR regulon
putative regulator which may regulate a neighboring licBCAH operon; has two potential HTH DNA-binding domains but it also has a regulatory domains of antiterminator proteins
Regulator gene: transcriptional activator of the lichenan operon
Factor type: BglG family of transcriptional antiterminators
